Organism: Methylorubrum extorquens (strain CM4 / NCIMB 13688) (Methylobacterium extorquens)

Sub-pathway: glycine from L-serine
Step 1 of 1: Serine hydroxymethyltransferase, gene glyA (Mchl_3495), UniProt B7KVA7, EC 2.1.2.1
  (6R)-5,10-methylene-5,6,7,8-tetrahydrofolate + glycine + H2O = (6S)-5,6,7,8-tetrahydrofolate + L-serine [RHEA:15481]
  Cofactors: pyridoxal 5'-phosphate
  Location: Cytoplasm
  Function: Catalyzes the reversible interconversion of serine and glycine with tetrahydrofolate (THF) serving as the one-carbon carrier. This reaction serves as the major source of one-carbon groups required for the biosynthesis of purines, thymidylate, methionine, and other important biomolecules. Also exhibits THF-independent aldolase activity toward beta-hydroxyamino acids, producing glycine and aldehydes, via a retro-aldol mechanism.
  Evidence for the pathway: by sequence model

Pathway: glycine biosynthesis (amino-acid biosynthesis) in Methylorubrum extorquens (strain CM4 / NCIMB 13688) (Methylobacterium extorquens).
